demethylluteothin (cpd38313) in ModelSEED biochemistry

formula C21H23NO5, charge 0; SMILES CC(=C\c1ccc([N+](=O)[O-])cc1)/C=C(\C)CCc1oc(=O)c(C)c(O)c1C; InChIKey UERDCRYIPVUCBM-PHEQNACWSA-N

Synonyms: 2-[(3E,5E)-3,5-dimethyl-6-(4-nitrophenyl)hexa-3,5-dien-1-yl]-6-hydroxy-3,5-dimethyl-4H-pyran-4-one; nordeoxyaureothin

MetaCyc CPD-21801; ChEBI 142870

Formed in:
- 4 NADPH + 9 H+ + Malonyl-CoA + 4 D-methylmalonyl-CoA + 4-nitrobenzoyl-CoA => 3 H2O + 4 NADP + 6 CoA + 5 CO2 + demethylluteothin (rxn54575)
- (8E,10E)-2,4,8,10-tetramethyl-11-(4-nitrophenyl)-3,5-dioxoundeca-8,10-dienoyl-[aureothin polyketide synthase] <=> demethylluteothin + a holo-[aureothin polyketide synthase] (rxn57380)
- 4 NADPH + 9 H+ + Malonyl-CoA + 4-nitrobenzoyl-CoA => 3 H2O + 4 NADP + 6 CoA + 5 CO2 + demethylluteothin (rxn58786)
Consumed in:
- S-Adenosyl-L-methionine + demethylluteothin <=> S-Adenosyl-homocysteine + H+ + luteothin (rxn54603)